# The Sorting Nexin (SNX) Family (TC 8.A.194)

Transporter Classification Database family. Class 8: Accessory Factors Involved in Transport; subclass 8.A: Auxiliary transport proteins. 8 transport systems.

8.A.194.1.1  Sorting nextin 1 of 522 aas and possibly one TMS at residue 400. It targets Irt1 (TC# 2.A.5.1.2) to the plasma membrane (Ivanov et al. 2014).
  Example: SNX1 of Homo sapiens
  Protein: SNX1 (Q13596) - Sorting nexin-1 - Homo sapiens (Human) - Endosome membrane / Peripheral membrane protein / Cytoplasmic side

8.A.194.1.2  Sorting nexin-7-like protein, SNX7, of 477 aas and possibly 1 TMS.
  Example: SNX7 of Acromyrmex echinatior
  Protein: XP_011066939.1 - PREDICTED: sorting nexin-7-like - Acromyrmex echinatior

8.A.194.1.3  Sorting nexin-11 isoform X2, SNX11X2, of 624 aas and 3 N-terminal TMSs.
  Example: SNX11X2 of Xiphophorus hellerii
  Protein: XP_032430359.1 - sorting nexin-11 isoform X2 - Xiphophorus hellerii - 3 TMS

8.A.194.1.4  Uncharacterized nexin protein of 698 aas and possibly 2 TMSs, one N-terminal and one at about residue 470.
  Example: UP of Suillus hirtellus
  Protein: KAG2059654.1 - hypothetical protein BDR06DRAFT_979790 - Suillus hirtellus - 1 TMS

8.A.194.1.5  Uncharacterized nexin homologue of 456 aas and 0 TMSs.
  Example: UP of Brachypodium distachyon (stiff brome)
  Protein: KQK10390.1 - hypothetical protein BRADI_2g53790v3 - Brachypodium distachyon

8.A.194.1.6  Uncharacterized protein of 634 aas and 0 TMSs.
  Example: UP of Tuber indicum
  Protein: KAG0126478.1 - hypothetical protein HOY82DRAFT_593773 - Tuber indicum

8.A.194.1.7  Sorting nexin-8 isoform X1, SNX8X1, of 521 aas and possibly 2 TMSs, one near the N- terminus and one at the C-terminus.
  Example: SNX8X1 of Sphaeramia orbicularis
  Protein: XP_029997346.1 - sorting nexin-8 isoform X1 - Sphaeramia orbicularis - 1 TMS

8.A.194.1.8  Uncharacterized protein of 840 aas and 0 TMSs.
  Example: UP of Edaphochlamys debaryana
  Protein: KAG2487039.1 - hypothetical protein HYH03_014285 - Edaphochlamys debaryana